ursonic acid
Mus musculus, Comparative Toxicogenomics Database, MeSH C000657350

Interactions in context:
- ursonic acid promotes the reaction [INS1 protein results in decreased phosphorylation of AKT1 protein] (PMID 36933777)
- ursonic acid promotes the reaction [INS1 protein results in decreased phosphorylation of GSK3B protein] (PMID 36933777)
- ursonic acid inhibits the reaction [INS1 protein results in increased expression of PTPN1 protein] (PMID 36933777)
- ursonic acid promotes the reaction [INS1 protein results in decreased expression of SLC2A4 protein] (PMID 36933777)
- ursonic acid promotes the reaction [INS1 protein results in decreased phosphorylation of IRS1 protein] (PMID 36933777)
- ursonic acid promotes the reaction [INS1 protein results in increased uptake of 2-(N-(7-nitrobenz-2-oxa-1,3-diazol-4-yl)amino)-2-deoxyglucose] (PMID 36933777)
